opn1lw1 (ZFIN:ZDB-GENE-990604-41)
Organism: Danio rerio
Type: Gene Ontology causal activity model

Annotated activities:
- opn1lw1 acts causally upstream of or within photoperiodism [direct assay: PMID 18687681]
- opn1lw1 acts causally upstream of or within response to light stimulus [direct assay: PMID 18687681]